Pathway figure: Plasma Metabolomics Profile of “Insulin Sensitive” Male Hypogonadism after Testosterone Replacement Therapy
Paper: Plasma Metabolomics Profile of “Insulin Sensitive” Male Hypogonadism after Testosterone Replacement Therapy. Lello Zolla, et al. Int J Mol Sci. 2022 Feb;23(3):1916. PMC8836772, F3

Caption: Metabolism involved in acetyl-CoA catabolism. Intermediates of Tricarboxylic acid (TCA) cycle measured in the plasma of hypogonadal patients. We found an overall decreased level of TCA-cycle metabolites. (A) Level of mevalonic acid increased after therapy, yet the concentration of cholesterol did not improve. (B) Acetyl-carnitine and fatty acid oxidation are significantly reduced after TRT. (C) Levels of energy metabolites production AMP and ATP. (D) Intermediates of the glutaminolysis pathway. This stepwise became downregulated after TRT. All data are shown as mean ± SEM of fold-change relative to the metabolite levels in controls. * p < 0.05, ** p < 0.01, *** p < 0.001.
